(S)-allantoin degradation in Acinetobacter baumannii (strain AB0057)

Class: Nitrogen metabolism

Sub-pathway: (S)-ureidoglycolate from allantoate (aminidohydrolase route)
Step 1 of 1: Probable allantoicase, gene alc (AB57_3807), UniProt B7ICG5, EC 3.5.3.4
  allantoate + H2O = (S)-ureidoglycolate + urea [RHEA:11016]
  Evidence for the pathway: by sequence model
